# References for The Mycolactone (Mycolactone) Family (TC 8.C.7)

McKenna, M., R.E. Simmonds, and S. High. (2017). Mycolactone reveals the substrate-driven complexity of Sec61-dependent transmembrane protein biogenesis. J Cell Sci 130: 1307-1320.